Pathway: UMP biosynthesis via de novo pathway
Organism: Saccharomycopsis fibuligera (Yeast)

Class: Pyrimidine metabolism

Sub-pathway: UMP from orotate
Step 2 of 2: Orotidine 5'-phosphate decarboxylase, gene URA3, UniProt Q9UVZ5, EC 4.1.1.23
  orotidine 5'-phosphate + H(+) = UMP + CO2 [RHEA:11596]
